EC 4.2.1.28: propanediol dehydratase (BRENDA) (part 1 of 3)
Reaction: Propane-1,2-diol = propanal + H2O
Class: Lyases > Carbon-oxygen lyases > Hydro-lyases
Synonyms: dehydratase, propanediol, meso-2,3-butanediol dehydrase, diol dehydratase, diol dehydrase, dioldehydratase, dehydratase, diol, DL-1,2-propanediol hydro-lyase, dioldehydrase, adenosylcobalamin-dependent diol dehydratase, Propanediol dehydrase, coenzyme B12-dependent diol dehydrase, 1,2-propanediol dehydratase, 1,2-propanediol hydro-lyase, DDH, coenzyme B12-dependent diol dehydratase, AdoCbl-dependent diol dehydratase, cobalamin-dependent diol dehydratase, PduCDE, DL-1,2-propanediol hydrolyase, diol dehydratase alpha subunit, coenzyme-B12-dependent diol dehydratase, GldCDE, PduCDEGH
KEGG pathways: Glycerolipid metabolism; Propanoate metabolism
MetaCyc pathways: (S)-propane-1,2-diol degradation; 1,3-propanediol biosynthesis (engineered); glycerol degradation III

Protein in Klebsiella oxytoca: studied in [Tobimatsu 2000, Mori 1999, Toraya 2000, Fukuoka 2002, Shibata 2003, Masuda 2000, Tobimatsu 2005, Kajiura 2007, Sakai 2007, Kawata 2006, Tobimatsu 2008, Kinoshita 2008, Ogura 2008, Toraya 2008, Toraya 2010, Kamachi 2011]; recombinant [Fukuoka 2005]; pddA (Q59470), pddB (Q59471), pddC (Q59472) (pddA (Q59470): alpha-subunit; pddB (Q59471): beta-subunit; pddC (Q59472): gamma-subunit) [Mori 2010]; pddA (Q59470) [Yamanishi 2012, Doitomi 2016]; pddA (Q59470) (alpha subunit) [Shibata 2018]; pddA (Q59470), pddB (Q59471), pddC (Q59472) (Q59470 i.e. alpha-subunit pddA, Q59471 i.e. beta-subunit PddB, Q59472 i.e. gamma-subunit PddC) [Toraya 2016, Levin 2018]
Reaction and mechanism in Klebsiella oxytoca: propane-1,2-diol = propanal + H2O (enzymatic radical catalysis, with adenosylcobalamin, coenzyme B12, as a cofactor. Dehydration of 1,2-diols to the corresponding aldehydes. The substrate and an essential potassium ion are located inside a betaalpha8 barrel. Two hydroxyl groups of the substrate coordinate directly to the potassium ion which binds to the negatively charged inner part of the cavity. Cobalamin bound covers the cavity to isolate the active site from the solvent. The initial migration of the hydroxyl group is stereospecific and the dehydration of a gem-diol undergoes steric control by the enzyme) [Toraya 2000]; propane-1,2-diol = propanal + H2O (the enzyme-bound adenosylcobalamin serves as an intermediate hydrogen carrier, accepting a hydrogen atom from C1 of the substrate to C5' of the coenzyme and giving a hydrogen back to C2 of the product. R and S enantiomers are bound to the active site of the enzyme in a symmetrical mode with respect to the plane) [Shibata 2003]; propane-1,2-diol = propanal + H2O (binding of the substrate to the active site converts a hexacoordinated complex of K+ into the heptacoordinated one. A relatively large binding energy is released upon coordination of the two hydroxyl groups to K+, displacing a sixth ligand, H2O. Interaction of the coenzyme with the enzyme cleaves its Co-C bond, forming an adenosyl radical and cob(II)alamin. The radical abstracts the pro-S hydrogen of the S-enantiomer forming a substrate-derived radical and 5'-deoxyadenosine. The substrate-radical undergoes the 1,2-shift of the hydroxyl group, forming a product-derived gem-diol radical. The C2 of the product radical, abstracts a hydrogen back from deoxyadenosine with inversion of the configuration of C2, producing a 1,1-gem-diol, which undergoes dehydration, forming propionaldehyde and H2O) [Masuda 2000]; propane-1,2-diol = propanal + H2O (minimal mechanism for AdoCbl-dependent diol dehydratase involving the cob(II)alamin cofactor and active-site structure of the enzyme, overview) [Kinoshita 2008]; propane-1,2-diol = propanal + H2O (reaction mechanism, quantum mechanical/molecular mechanical, QM/MM, modeling of diol dehydratase based on the crystal structure of diol dehydratase-adeninylpentylcobalamin complex, overview. The hydrogen recombination is the rate-determining step for the overall reaction) [Kamachi 2011]
Natural substrates and products in Klebsiella oxytoca: the enzyme catalyze the conversion of 1,2-diols, such as 1,2-propanediol, ethanediol and glycerol, to the corresponding aldehydes [Tobimatsu 2008]; propane-1,2-diol -> propanal + H2O [Kinoshita 2008, Ogura 2008, Toraya 2010, Kamachi 2011]; 1,2-propanediol -> propanal + H2O [Toraya 2008]; (R)-propane-1,2-diol -> propanal + H2O [Yamanishi 2012]; (S)-propane-1,2-diol -> propanal + H2O [Yamanishi 2012]
Substrates and products in Klebsiella oxytoca: 1,2-propanediol -> propanal [Tobimatsu 2000]; glycerol -> beta-hydroxypropionaldehyde [Tobimatsu 2000]; 1,2-propanediol -> propanal ((S) and (R) stereoisomers) [Shibata 2003]; 1,2-propanediol -> propanal (the substrate is located near to K+ rather than to the cobalt atom of cobalamin) [Masuda 2000]; propane-1,2-diol -> propanal + H2O [Fukuoka 2005, Shibata 2018]; 1,2-ethanediol -> acetaldehyde + H2O [Kajiura 2007, Kawata 2006]; 1,2-propanediol -> propanal + H2O [Kajiura 2007, Sakai 2007, Kawata 2006, Tobimatsu 2008]; glycerol -> beta-hydroxypropionaldehyde + H2O [Kajiura 2007, Kawata 2006]; hydrogen bonding interaction between the hydroxyl group on C2 of substrate and the side chain of residue Hisalpha143 is important not only for catalysis but also for protecting radical intermediates, overview [Kinoshita 2008]; propane-1,2-diol -> propanal + H2O (Co-C bond formation during reaction) [Ogura 2008]; 1,2-butanediol -> butanal + H2O [Toraya 2008]; 3-butene-1,2-diol -> ? [Toraya 2008]; 3-butyne-1,2-diol -> ? [Toraya 2008]; thioglycerol -> ? [Toraya 2008]; Asp335 has a strong anticatalytic effect on the OH group migration despite its important role in substrate binding. The synergistic interplay of the O-C bond cleavage by Ca2+ ion and the deprotonation of the spectator OH-group by Glu170 is required to overcome the anticatalytic effect of Asp335 [Kamachi 2011]; propane-1,2-diol -> propanal + H2O (substrate binding structure and mechanism, overview) [Kamachi 2011]; butane-1,2-diol -> ? (107% activity compared to propane-1,2-diol) [Yamanishi 2012]; no activity with hexane-1,2-diol [Yamanishi 2012]
Cofactors in Klebsiella oxytoca: coenzyme B12 (adenosylcobalamin. Glycerol-inactivated enzyme undergoes reactivation in the presence of the reactivating factor, the cofactor, ATP and Mg2+) [Tobimatsu 2000]; coenzyme B12 (adenosylcobalamin. Glycerol-inactivated and oxygen inactivated enzyme undergoes rapid reactivation in the presence of the reactivating factor, the cofactor, ATP and Mg2+) [Mori 1999]; coenzyme B12 (adenosylcobalamin. Glycerol-inactivated and oxygen inactivated enzyme undergoes rapid reactivation in the presence of the cofactor, ATP and Mg2+) [Toraya 2000]; coenzyme B12 (adenosylcobalamin) [Fukuoka 2002, Shibata 2003]; adenosylcobinamide 3-benzimidazolylpropyl phosphate, beta-adenosyl-alpha-benzimidazolylcobamide and beta-adenosyl-alpha-imidazolylcobamide are active coenzymes. No coenzyme activity: adenosylcobinamide 3-(2-methylbenzimidazolyl)propyl phosphate [Fukuoka 2002]; coenzyme B12 (adenosylcobalamin. There is a strict specificity of the enzyme for the coenzyme adenosyl group) [Masuda 2000]; adeninylpentylcobalamin and cyanocobalamin are inactive as cofactors [Masuda 2000]; adenosylcobalamin (KM: 0.0008 mM) [Fukuoka 2005]; adenosylcobalamin [Kajiura 2007, Sakai 2007, Kawata 2006]; cob(II)alamin (dependent on) [Kinoshita 2008]; Cobalamin (roles of adenine anchoring and ion pairing at the coenzyme B12-binding site, overview. Presence of a positive charge at the beta135 residue increases the affinity for cobalamins but is not essential for catalysis, and the introduction of a negative charge there prevents the enzyme-cobalamin interaction) [Ogura 2008]; coenzyme B12 (adenosylcobalamin, dependent on, two mol of 5'-deoxyadenosine per mol of enzyme are formed as an inactivation product from the coenzyme adenosyl group in presence of inhibitors, overview) [Toraya 2008]; adenosylcobalamin (i.e. coenzyme B12 or AdoCbl, dependent on) [Toraya 2010]; coenzyme B12 (dependent on) [Yamanishi 2012]; adenosylcobalamin (Km value 0.15 mM for wild-type) [Shibata 2018]; [4Fe-4S]-center (presence of 2.80 equivalents of iron and 2.71 ± 0.02 equivalents of sulfur per monomer) [Levin 2018]
Metals and ions in Klebsiella oxytoca: Mg2+ (needed for reactivation) [Kajiura 2007]; K+ [Sakai 2007, Kawata 2006]; Rb+ (comparable activity to K+) [Sakai 2007]; Co2+ (in the cob(II)alamin cofactor) [Kinoshita 2008]; Co2+ (in the cobalamin cofactor, presence of a positive charge at the beta135 residue increases the affinity for cobalamins but is not essential for catalysis, and the introduction of a negative charge there prevents the enzyme-cobalamin interaction) [Ogura 2008]; Co2+ (the is dependent on coenzyme B12, adenosylcobalamin) [Toraya 2008]; Ca2+ (1.6-1.9 mol/mol of enzyme. CaCl2 and substrate show not only a stabilizing effect but also some activating effect of about 30%) [Toraya 2010]; Cr2+ (0.10 mol/mol of enzyme) [Toraya 2010]; Cu2+ (0.16 mol/mol of enzyme) [Toraya 2010]; Fe2+ (0.09 mol/mol of enzyme) [Toraya 2010]; K+ (selectively activates diol dehydratase) [Toraya 2010]; Mg2+ (0.19-0.26 mol/mol of enzyme) [Toraya 2010]; Mn2+ (0.09 mol/mol of enzyme) [Toraya 2010]; no requirements of divalentmetal ions for catalysis, metal contents in purified recombinant enzyme [Toraya 2010]; NH4+ (selectively activates diol dehydratase) [Toraya 2010]; Zn2+ (0.12 mol/mol of enzyme) [Toraya 2010]; Ca2+ (directly coordinates to substrate and is essential for structural retention and substrate binding) [Kamachi 2011]; K+ (activates) [Kamachi 2011]; the activation energy for the OH group migration, which is essential in the conversion of diols to corresponding aldehydes, is sensitive to the identity of the metal ion [Kamachi 2011]
Activators (+) in Klebsiella oxytoca: ATP (absolutely required for the reactivation of the inactivated holoenzyme by the reactivating factor) [Mori 1999]; ADP and ATP analogues are not able to substitute ATP significantly [Mori 1999]; ATP [Toraya 2000]; ATP (needed for reactivation) [Kajiura 2007]; diol dehydratase-reactivating factor (activates inactive enzymeCN-Cbl complexes, dimeric (alphabbeta) structurea large subunit of 64 kDa and a small subunit of 14 kDa) [Kajiura 2007]; diol dehydratase-reactivating factor (both dehydratase-reactivating factors exist as alpha2beta2 heterotetramers, DdrA or GdrA and DdrB or GdrB, respectively. The diol dehydratase DD-reactivating factor reactivates the inactivated holoenzyme in the presence of ATP and Mg2+ by mediating the exchange of the tightly bound damaged cofactor for free intact coenzyme, overview. Mechanism of the reactivation of inactivated holoenzymes by reactivating factors, overview. The enzyme does not form a complex with the reactivating factor while it exists as an active holoenzyme. The reactivating factor binds ATP and hydrolyzes it to ADP by its own weak ATPase activity. The resulting ADP-bound form of the reactivating factor has a high affinity for the enzyme, and interacts with the inactivated holoenzyme to form a tight apoenzyme/reactivating factor complex, with the concomitant release of the damaged cofactor. The reactivating factor reverts to a low-affinity form through the replacement of bound ADP by free ATP, resulting in the dissociation of the apoenzyme/reactivating factor complex into apoenzyme and the reactivating factor, kinetics, overview) [Mori 2010]
Inhibitors (-) in Klebsiella oxytoca: glycerol (reaction ceases within several min) [Tobimatsu 2000]; adenosylcobinamide 3-(2-methylbenzimidazolyl)propyl phosphate (competitive inhibitor with respect to coenzyme B12. Irreversible cleavage of the coenzyme Co-C bond during the inactivation) [Fukuoka 2002]; adenosylethylcobalamin (strong competitive inhibitor) [Fukuoka 2005]; adenosylmethylcobalamin (catalytic efficiency (turnover number to Km-value) of the holoenzyme with adenosylmethylcobalamin is 0.15% of that for the regular coenzyme adenosylcobalamin, Km: 0.0017 mM) [Fukuoka 2005]; adenosylpentylcobalamin (strong competitive inhibitor) [Fukuoka 2005]; O2 (irreversible inactivation) [Kinoshita 2008]; Propane-1,2-diol (mechanism-based inactivation obeying first-order reaction kinetics) [Kinoshita 2008]; CN-cobalamin [Ogura 2008]; Propane-1,2-diol (leads to inactivation of wild-type and mutant enzymes during catalysis, kinetics, overview) [Ogura 2008]; 1,2-Butanediol [Toraya 2008]; 3-butene-1,2-diol (holodiol dehydratase undergoes rapid and irreversible inactivation, the inactivation cleaves the Co-C bond of adenosylcobalamin irreversibly forming unidentified radicals and cob(II)alamin that resist oxidation even in the presence of oxygen, inactivation mechanism, overview) [Toraya 2008]; 3-butyne-1,2-diol (holodiol dehydratase undergoes rapid and irreversible inactivation, the inactivation cleaves the Co-C bond of adenosylcobalamin irreversibly forming unidentified radicals and cob(II)alamin that resist oxidation even in the presence of oxygen, inactivation mechanism, overview) [Toraya 2008]; inactivated holoenzymes undergo reactivation by diol dehydratase-reactivating factor in the presence of ATP, Mg2+ and adenosylcobalamin [Toraya 2008]; thioglycerol (holodiol dehydratase undergoes rapid and irreversible inactivation, the inactivation cleaves the Co-C bond of adenosylcobalamin irreversibly forming unidentified radicals and cob(II)alamin that resist oxidation even in the presence of oxygen, inactivation mechanism, overview) [Toraya 2008]; EDTA (EDTA inhibition of apoenzyme is reversible at least in the initial phase) [Toraya 2010]; EGTA [Toraya 2010]; no inhibition by 5 mM of 1,10-phenanthroline, 2,2'-dipyridyl, citrate, succinate, tartrate, malate, and salicylate [Toraya 2010]; cyanocobalamin (a tightly bound inactive coenzyme analogue lacking the adenine ring in the upper axial ligand, imitates the inactivated cofactor; a tightly bound inactive coenzyme analogue lacking the adenine ring in the upper axial ligand, imitates the inactivated cofactor; a tightly bound inactive coenzyme analogue lacking the adenine ring in the upper axial ligand, imitates the inactivated cofactor) [Mori 2010]
Inhibitors (-) in Klebsiella oxytoca: glycerol (adenosylcobalamin-dependent diol dehydratase undergoes suicide inactivation by glycerol, one of its physiological substrates, resulting in the irreversible cleavage of the coenzyme Co-C bond. The damaged cofactor remains tightly bound to the active site, it is not displaced by intact adenosylcobalamin, resulting in the irreversible inactivation of the enzyme. The DD-reactivating factor reactivates the inactivated holoenzyme in the presence of ATP and Mg2+ by mediating the exchange of the tightly bound damaged cofactor for free intact coenzyme, overview; adenosylcobalamin-dependent diol dehydratase undergoes suicide inactivation by glycerol, one of its physiological substrates, resulting in the irreversible cleavage of the coenzyme Co-C bond. The damaged cofactor remains tightly bound to the active site, it is not displaced by intact adenosylcobalmin, resulting in the irreversible inactivation of the enzyme. The DD-reactivating factor reactivates the inactivated holoenzyme in the presence of ATP and Mg2+ by mediating the exchange of the tightly bound damaged cofactor for free intact coenzyme, overview; adenosylcobalamin-dependent diol dehydratase undergoes suicide inactivation by glycerol, one of its physiological substrates, resulting in the irreversible cleavage of the coenzyme Co-C bond. The damaged cofactor remains tightly bound to the active site, it is not displaced by intact Ado-Cbl, resulting in the irreversible inactivation of the enzyme. The DD-reactivating factor reactivates the inactivated holoenzyme in the presence of ATP and Mg2+ by mediating the exchange of the tightly bound damaged cofactor for free intact coenzyme, overview) [Mori 2010]; Asp335 has a strong anticatalytic effect on the OH group migration despite its important role in substrate binding. The synergistic interplay of the O-C bond cleavage by Ca2+ ion and the deprotonation of the spectator OH-group by Glu170 is required to overcome the anticatalytic effect of Asp335 [Kamachi 2011]; glycerol [Yamanishi 2012]
Ki in Klebsiella oxytoca: 0.0027 mM for adenosylcobinamide 3-(2-methylbenzimidazolyl)propyl phosphate [Fukuoka 2002]; 0.0011 mM for adenosylmethylcobalamin [Fukuoka 2005]; 0.0015 mM for adenosylethylcobalamin [Fukuoka 2005]; 0.00014 mM for CN-cobalamin (pH 8.0, 37°C, mutant Kbeta135A) [Ogura 2008]; 0.00051 mM for CN-cobalamin (pH 8.0, 37°C, mutant Kbeta135R) [Ogura 2008]; 0.00063 mM for CN-cobalamin (pH 8.0, 37°C, mutant Salpha224A) [Ogura 2008]; 0.0015 mM for CN-cobalamin (pH 8.0, 37°C, wild-type enzyme) [Ogura 2008]; 0.0023 mM for CN-cobalamin (pH 8.0, 37°C, mutant Salpha224N) [Ogura 2008]; 0.0044 mM for CN-cobalamin (pH 8.0, 37°C, mutant Kbeta135Q) [Ogura 2008]; 0.463 mM for CN-cobalamin (pH 8.0, 37°C, mutant Kbeta135E) [Ogura 2008]; kinetic analysis with inhibitory substrate analogues 3-butene-1,2-diol, 3-butyne-1,2-diol or thioglycerol [Toraya 2008]; 0.02 mM for 3-butyne-1,2-diol (pH 8.0, 37°C) [Toraya 2008]; 0.03 mM for 3-butene-1,2-diol (pH 8.0, 37°C) [Toraya 2008]; 0.1 mM for thioglycerol (pH 8.0, 37°C) [Toraya 2008]; 1.97 mM for 1,2-Butanediol (pH 8.0, 37°C) [Toraya 2008]
KM in Klebsiella oxytoca: 0.00029 mM for adenosylcobinamide 3-pyridylpropyl phosphate [Fukuoka 2002]; 0.0008 mM for coenzyme B12 [Fukuoka 2002]; 0.00082 mM for adenosylcobinamide 3-benzimidazolylpropyl phosphate [Fukuoka 2002]; 0.00096 mM for cobeta-adenosyl-coalpha-benzimidazolylcobamide [Fukuoka 2002]; 0.00099 mM for adenosylcobinamide 3-imidazolylpropyl phosphate [Fukuoka 2002]; 0.00104 mM for cobeta-adenosyl-coalpha-imidazolylcobamide [Fukuoka 2002]; 0.0027 mM for adenosylcobinamide 3-benzimidazolylpropyl phosphate [Fukuoka 2002]; 0.04 mM for 1,2-propanediol [Sakai 2007, Kawata 2006]; 0.08 mM for 1,2-propanediol (mutant S362A) [Kawata 2006]; 0.1 mM for 1,2-propanediol (mutant Q141A) [Kawata 2006]; 10 mM for 1,2-propanediol (mutant Q296A) [Kawata 2006]; kinetic analysis of mutant enzymes, overview [Kinoshita 2008]; 0.22 mM for Propane-1,2-diol (pH 8.0, 37°C, wild-type enzyme) [Kinoshita 2008]; 0.26 mM for Cobalamin (pH 8.0, 37°C, mutant Halpha143Q) [Kinoshita 2008]; 0.3 mM for Propane-1,2-diol (pH 8.0, 37°C, mutant Halpha143Q) [Kinoshita 2008]; 0.9 mM for Cobalamin (pH 8.0, 37°C, wild-type enzyme) [Kinoshita 2008]; 0.12 mM for Propan-1,2-diol (pH 8.0, 37°C, mutant Kbeta135R) [Ogura 2008]; 0.15 mM for Propan-1,2-diol (pH 8.0, 37°C, wild-type enzyme and mutant Salpha224A) [Ogura 2008]; 0.39 mM for Propan-1,2-diol (pH 8.0, 37°C, mutant Kbeta135A and mutant Kbeta135Q) [Ogura 2008]; 0.4 mM for Propan-1,2-diol (pH 8.0, 37°C, mutant Kbeta135E) [Ogura 2008]; 1.9 mM for Propan-1,2-diol (pH 8.0, 37°C, mutant Salpha224N) [Ogura 2008]; kinetic analysis with substrate analogues 3-butene-1,2-diol, 3-butyne-1,2-diol or thioglycerol [Toraya 2008]; 0.08 mM for 1,2-propanediol (pH 8.0, 37°C) [Toraya 2008]; 2.5 mM for 1,2-Butanediol (pH 8.0, 37°C) [Toraya 2008]; 0.11 mM for (S)-propane-1,2-diol (wild type enzyme, at pH 8.0 and 37°C) [Yamanishi 2012]; 0.26 mM for (S)-propane-1,2-diol (mutant enzyme S301A, at pH 8.0 and 37°C) [Yamanishi 2012]; 0.47 mM for (R)-Propane-1,2-diol (wild type enzyme, at pH 8.0 and 37°C) [Yamanishi 2012]; 0.66 mM for (S)-propane-1,2-diol (mutant enzyme Q336A, at pH 8.0 and 37°C) [Yamanishi 2012]; 0.7 mM for (R)-Propane-1,2-diol (mutant enzyme S301A, at pH 8.0 and 37°C) [Yamanishi 2012]; 2.1 mM for (R)-Propane-1,2-diol (mutant enzyme Q336A, at pH 8.0 and 37°C) [Yamanishi 2012]; 2.6 mM for (S)-propane-1,2-diol (mutant enzyme S301A/Q336A, at pH 8.0 and 37°C) [Yamanishi 2012]; 3.9 mM for (R)-Propane-1,2-diol (mutant enzyme S301A/Q336A, at pH 8.0 and 37°C) [Yamanishi 2012]
KM in Klebsiella oxytoca: 0.031 mM for Propane-1,2-diol (mutant T172A, pH not specified in the publication, temperature not specified in the publication) [Shibata 2018]; 0.15 mM for Propane-1,2-diol (wild-type, pH not specified in the publication, temperature not specified in the publication) [Shibata 2018]; 0.15 mM for Propane-1,2-diol (mutant S224A, pH not specified in the publication, temperature not specified in the publication) [Shibata 2018]; 0.16 mM for Propane-1,2-diol (mutant T172S, pH not specified in the publication, temperature not specified in the publication) [Shibata 2018]; 0.51 mM for Propane-1,2-diol (mutant S224C, pH not specified in the publication, temperature not specified in the publication) [Shibata 2018]; 1.9 mM for Propane-1,2-diol (mutant S224N, pH not specified in the publication, temperature not specified in the publication) [Shibata 2018]
kcat in Klebsiella oxytoca: 0.03 s-1 for Propane-1,2-diol (pH 8.0, 37°C, mutant Halpha143L) [Kinoshita 2008]; 5.1 s-1 for Propane-1,2-diol (pH 8.0, 37°C, mutant Halpha143A) [Kinoshita 2008]; 121 s-1 for Propane-1,2-diol (pH 8.0, 37°C, mutant Halpha143Q) [Kinoshita 2008]; 354 s-1 for Propane-1,2-diol (pH 8.0, 37°C, wild-type enzyme) [Kinoshita 2008]; 7.7 s-1 for CN-cobalamin (pH 8.0, 37°C, mutant Kbeta135E) [Ogura 2008]; 17 s-1 for CN-cobalamin (pH 8.0, 37°C, mutant Salpha224A) [Ogura 2008]; 64 s-1 for CN-cobalamin (pH 8.0, 37°C, mutant Kbeta135R) [Ogura 2008]; 196 s-1 for CN-cobalamin (pH 8.0, 37°C, mutant Kbeta135A) [Ogura 2008]; 211 s-1 for CN-cobalamin (pH 8.0, 37°C, mutant Kbeta135Q) [Ogura 2008]; 254 s-1 for CN-cobalamin (pH 8.0, 37°C, mutant Salpha224N) [Ogura 2008]; 336 s-1 for CN-cobalamin (pH 8.0, 37°C, wild-type enzyme) [Ogura 2008]; 7.8 s-1 for 1,2-Butanediol (pH 8.0, 37°C) [Toraya 2008]; 366 s-1 for 1,2-propanediol (pH 8.0, 37°C) [Toraya 2008]; 0.5 s-1 for Propane-1,2-diol (mutant T172A, pH not specified in the publication, temperature not specified in the publication) [Shibata 2018]; 12 s-1 for Propane-1,2-diol (mutant S224C, pH not specified in the publication, temperature not specified in the publication) [Shibata 2018]; 17 s-1 for Propane-1,2-diol (mutant S224N, pH not specified in the publication, temperature not specified in the publication) [Shibata 2018]; 34 s-1 for Propane-1,2-diol (mutant T172S, pH not specified in the publication, temperature not specified in the publication) [Shibata 2018]; 64 s-1 for Propane-1,2-diol (mutant S224A, pH not specified in the publication, temperature not specified in the publication) [Shibata 2018]; 336 s-1 for Propane-1,2-diol (wild-type, pH not specified in the publication, temperature not specified in the publication) [Shibata 2018]
kcat/KM in Klebsiella oxytoca: 9 mM-1 s-1 for Propane-1,2-diol (mutant S224N, pH not specified in the publication, temperature not specified in the publication) [Shibata 2018]; 16 mM-1 s-1 for Propane-1,2-diol (mutant T172A, pH not specified in the publication, temperature not specified in the publication) [Shibata 2018]; 24 mM-1 s-1 for Propane-1,2-diol (mutant S224C, pH not specified in the publication, temperature not specified in the publication) [Shibata 2018]; 210 mM-1 s-1 for Propane-1,2-diol (mutant T172S, pH not specified in the publication, temperature not specified in the publication) [Shibata 2018]; 430 mM-1 s-1 for Propane-1,2-diol (mutant S224A, pH not specified in the publication, temperature not specified in the publication) [Shibata 2018]; 2200 mM-1 s-1 for Propane-1,2-diol (wild-type, pH not specified in the publication, temperature not specified in the publication) [Shibata 2018]
Function in Klebsiella oxytoca: physiological function (enzyme undergoes mechanism-based inactivation by glycerol and O2 inactivation in the absence of substrate, which accompanies irreversible cleavage of the coenzyme Co-C bond. Diol dehydratase activity is maintained through coenzyme recycling by a reactivating system for diol dehydratase composed of diol dehydratase-reactivase, PduO adenosyltransferase, and a reducing system. The releasing factor diol dehydratase-reactivase is essential for the recycling of adenosycobalamin, and PduO is a specific adenosylating enzyme for the diol dehydratase reactivation, whereas CobA and EutT exert their effects through free synthesized coenzyme) [Toraya 2016]; physiological function (mechanistic comparison between glycyl radical-dependent enzyme from Roseburia inulinivorans and vitamin B12-dependent enzyme from Klebsiella oxytoca. Unlike B12-dependent propanediol dehydratase, the glycyl radical-dependent enzyme appears to catalyze the direct elimination of a hydroxyl group from an initially formed substrate-based radical, avoiding the generation of a 1,1-gem diol intermediate) [Levin 2018]
Source tissue in Klebsiella oxytoca: ATCC8724 cells grown without aeration in glycerol-1,2-propanediol medium [Toraya 2010]
Variants in Klebsiella oxytoca: D335A (inactive mutant) [Kawata 2006]; D335A (does not form (alpha-beta-gamma)complex) [Kawata 2006]; D335N (inactive mutant) [Kawata 2006]; E170A (inactive mutant) [Kawata 2006]; E170H (does not form (alpha-beta-gamma)complex) [Kawata 2006]; E221A (does not form (alpha-beta-gamma)complex) [Kawata 2006]; H143A (only very little activity) [Kawata 2006]; Q141A (partial activity) [Kawata 2006]; Q296A (increased Km for substrate(1,2-propanediol) by a factor of 250) [Kawata 2006]; S362A (partial activity) [Kawata 2006]; construction of chimeric enzymes with subunit compositions alphaGbetaD2GgammaG and alphaGbetaGgammaDG, overview [Tobimatsu 2008]; Halpha143A (site-directed mutagenesis, the mutant shows residual activity compared to the wild-type enzyme) [Kinoshita 2008]; Halpha143E (site-directed mutagenesis, the mutant is inactive and does not form (alphabeta)2 complexes) [Kinoshita 2008]; Halpha143K (site-directed mutagenesis, the mutant is inactive and does not form (alphabeta)2 complexes) [Kinoshita 2008]; Halpha143L (site-directed mutagenesis, the mutant shows residual activity compared to the wild-type enzyme) [Kinoshita 2008]; Halpha143Q (site-directed mutagenesis, the mutant shows residual activity compared to the wild-type enzyme, irreversible inactivation by O2 in the absence of substrate at a much lower rate than the wild type, preference of the Halpha143Q mutant for (R)- and (S)-1,2-propanediols, kinetic parameters for each enantiomer, overview) [Kinoshita 2008]; Kbeta135A (site-directed mutagenesis, the mutant shows 42% reduced activity compared to the wild-type enzyme, the mutant is less sensitive to inhibitor CN-cobalamin) [Ogura 2008]; Kbeta135E (site-directed mutagenesis, the mutant shows 98% reduced activity compared to the wild-type enzyme) [Ogura 2008]; Kbeta135Q (site-directed mutagenesis, the mutant shows 27% reduced activity compared to the wild-type enzyme, the mutant is less sensitive to inhibitor CN-cobalamin) [Ogura 2008]; Kbeta135R (site-directed mutagenesis, the mutant shows 24% reduced activity compared to the wild-type enzyme) [Ogura 2008]; Salpha224A (site-directed mutagenesis, the mutant shows 81% reduced activity compared to the wild-type enzyme, mechanism-based complete inactivation of the Salpha224A holoenzyme during catalysis by propan-1,2-diol leading to accumulation of cobalamin, mechanism, overview) [Ogura 2008]; Salpha224N (site-directed mutagenesis, the mutant shows 95% reduced activity compared to the wild-type enzyme) [Ogura 2008]
Variants in Klebsiella oxytoca: Q336A (the mutant shows decreased activity (21%) compared to the wild type enzyme) [Yamanishi 2012]; S301A (the mutant shows decreased activity (76%) compared to the wild type enzyme) [Yamanishi 2012]; S301A/Q336A (the mutant shows lowest activity (9.8%) compared to the wild type enzyme) [Yamanishi 2012]; S224A (mutation in alpha-subunit, a key residue for stabilizing the post-homolysis state of the adenosyl group. More than 5fold reduction in kcat/Km) [Shibata 2018]; S224C (mutation in alpha-subunit, a key residue for stabilizing the post-homolysis state of the adenosyl group. About 100fold reduction in kcat/Km) [Shibata 2018]; S224N (mutation in alpha-subunit, a key residue for stabilizing the post-homolysis state of the adenosyl group. More than 100fold reduction in kcat/Km) [Shibata 2018]; T172A (mutation in alpha-subunit, a key residue for stabilizing the post-homolysis state of the adenosyl group. More than 100fold reduction in kcat/Km) [Shibata 2018]; T172S (mutation in alpha-subunit, a key residue for stabilizing the post-homolysis state of the adenosyl group. More than 10fold reduction in kcat/Km) [Shibata 2018]; D335A (computational mutation study. The OH group migration is accelerated in the Asp335Ala mutant, due to the absence of the electric repulsion between Asp335 and the migrating OH group) [Doitomi 2016]; E170A E170Q (computational mutation study. The spectator OH group is not fully activated in the Glu170Gln and Glu170Ala mutants during the OH group migration, and thus the activation energies in the Glu170Gln and Glu170Ala mutants are higher than that in the wild-type enzyme) [Doitomi 2016]; E170Q (computational mutation study. The spectator OH group is not fully activated in the Glu170Gln and Glu170Ala mutants during the OH group migration, and thus the activation energies in the Glu170Gln and Glu170Ala mutants are higher than that in the wild-type enzyme) [Doitomi 2016]; H143A (computational mutation study. The resonance stabilization of the transition state in the OH group migration is observed in the wild-type enzyme while not in the His143Ala mutant. Since the cleavage of the C2-oxygen bond of 1,2-diol radical proceeds in a more homolytic manner in the His143Ala mutant, Glu170 cannot effectively deprotonate the spectator OH group in the transition state, leading to increased activation energy of the OH group migration in the His143Ala mutant) [Doitomi 2016]
Subunits in Klebsiella oxytoca: dimer of a heterotrimer, alphabetagamma2. The enzyme dissociates into two dissimilar protein components, F and S, upon DEAE-cellulose chromatography in the absence of substrate, which are identified as the monomeric beta subunit and the trimeric alpha2gamma2 complex, respectively [Toraya 2000]; hexamer [Tobimatsu 2005]; hexamer (dimer of a heterotrimer) [Kawata 2006]
Molecular weight in Klebsiella oxytoca: 207300 Da [Toraya 2010]
pH optimum in Klebsiella oxytoca: 8 (assay at) [Tobimatsu 2008, Kinoshita 2008, Ogura 2008, Toraya 2008, Toraya 2010]
Temperature optimum in Klebsiella oxytoca: 37 °C (assay at) [Tobimatsu 2008, Kinoshita 2008, Ogura 2008, Toraya 2008, Toraya 2010]
Stability in Klebsiella oxytoca: limited proteolysis of the enzyme with trypsin converts the enzyme into a highly soluble form without loss of activity [Tobimatsu 2005]; calcium-deprived apoenzyme is unstable when incubated at 37°C in the absence of both Ca2+ and substrate [Toraya 2010]
Oxidation stability in Klebsiella oxytoca: O2 causes irreversible inactivation [Kinoshita 2008]
Crystal structure in Klebsiella oxytoca: sandwich-drop vapor diffusion method, 4ΒΊC [Shibata 2003, Masuda 2000]; as complexes with coenzyme analogs in the substrate-bound and substrate-free forms [Kawata 2006]; complexed with cyanocobalamin and glycerol, sandwich-drop vapor diffusion method, using 20 mM Tris/HCl buffer (pH 8.0) containing 14%-18% (w/v) poly(ethylene glycol) 6000, 0.23-0.25 M ammonium sulfate and 0.2% lauryl dimethylamine oxide [Yamanishi 2012]; structures in the absence and presence of substrates at resolutions of 1.55-2.05 A [Shibata 2018]

References:
[Tobimatsu 2000] Tobimatsu, T.; Kajiura, H.; Toraya, T. Specificities of reactivating factors for adenosylcobalamin-dependent diol dehydratase and glycerol dehydratase (2000), Arch. Microbiol., 174, 81-88.
[Mori 1999] Mori, K.; Toraya, T. Mechanism of reactivation of coenzyme B12-dependent diol dehydratase by a molecular chaperone-like reactivating factor (1999), Biochemistry, 38, 13170-13178.
[Toraya 2000] Toraya, T. Radical catalysis of B12 enzymes: structure, mechanism, inactivation, and reactivation of diol and glycerol dehydratases (2000), Cell. Mol. Life Sci., 57, 106-127.
[Fukuoka 2002] Fukuoka, M.; Yamada, S.; Miyoshi, S.; Yamashita, K.; Yamanishi, M.; Zou, X.; Brown, K.L.; Toraya, T. Functions of the D-ribosyl moiety and the lower axial ligand of the nucleotide loop of coenzyme B(12) in diol dehydratase and ethanolamine ammonia-lyase reactions (2002), J. Biochem., 132, 935-943.
[Shibata 2003] Shibata, N.; Nakanishi, Y.; Fukuoka, M.; Yamanishi, M.; Yasuoka, N.; Toraya, T. Structural rationalization for the lack of stereospecificity in coenzyme B12-dependent diol dehydratase (2003), J. Biol. Chem., 278, 22717-22725.
[Masuda 2000] Masuda, J.; Shibata, N.; Morimoto, Y.; Toraya, T.; Yasuoka, N. How a protein generates a catalytic radical from coenzyme B(12): X-ray structure of a diol-dehydratase-adeninylpentylcobalamin complex (2000), Structure Fold. Des., 8, 775-788.
[Fukuoka 2005] Fukuoka, M.; Nakanishi, Y.; Hannak, R.B.; Krautler, B.; Toraya, T. Homoadenosylcobalamins as probes for exploring the active sites of coenzyme B12-dependent diol dehydratase and ethanolamine ammonia-lyase (2005), FEBS J., 272, 4787-4796.
[Tobimatsu 2005] Tobimatsu, T.; Kawata, M.; Toraya, T. The N-terminal regions of beta and gamma subunits lower the solubility of adenosylcobalamin-dependent diol dehydratase (2005), Biosci. Biotechnol. Biochem., 69, 455-462.
[Kajiura 2007] Kajiura, H.; Mori, K.; Shibata, N.; Toraya, T. Molecular basis for specificities of reactivating factors for adenosylcobalamin-dependent diol and glycerol dehydratases (2007), FEBS J., 274, 5556-5566.
[Sakai 2007] Sakai, T.; Yamasaki, A.; Toyofuku, S.; Nishiki, T.; Yunoki, M.; Komoto, N.; Tobimatsu, T.; Toraya, T. Construction and characterization of hybrid dehydratases between adenosylcobalamin-dependent diol and glycerol dehydratases (2007), J. Nutr. Sci. Vitaminol., 53, 102-108.
[Kawata 2006] Kawata, M.; Kinoshita, K.; Takahashi, S.; Ogura, K.; Komoto, N.; Yamanishi, M.; Tobimatsu, T.; Toraya, T. Survey of Catalytic Residues and Essential Roles of Glutamate-aplpha170 and Aspartate-alpha335 in Coenzyme B12-dependent Diol Dehydratase (2006), J. Biol. Chem., 281, 18327-18334.
[Tobimatsu 2008] Tobimatsu, T.; Nishiki, T.; Morimoto, M.; Miyata, R.; Toraya, T. Low-solubility glycerol dehydratase, a chimeric enzyme of coenzyme B(12)-dependent glycerol and diol dehydratases (2008), Arch. Microbiol., 191, 199-206.
[Kinoshita 2008] Kinoshita, K.; Kawata, M.; Ogura, K.; Yamasaki, A.; Watanabe, T.; Komoto, N.; Hieda, N.; Yamanishi, M.; Tobimatsu, T.; Toraya, T. Histidine-alpha143 assists 1,2-hydroxyl group migration and protects radical intermediates in coenzyme B12-dependent diol dehydratase (2008), Biochemistry, 47, 3162-3173.
[Ogura 2008] Ogura, K.; Kunita, S.; Mori, K.; Tobimatsu, T.; Toraya, T. Roles of adenine anchoring and ion pairing at the coenzyme B12-binding site in diol dehydratase catalysis (2008), FEBS J., 275, 6204-6216.
[Toraya 2008] Toraya, T.; Tamura, N.; Watanabe, T.; Yamanishi, M.; Hieda, N.; Mori, K. Mechanism-based inactivation of coenzyme B12-dependent diol dehydratase by 3-unsaturated 1,2-diols and thioglycerol (2008), J. Biochem., 144, 437-446.
[Toraya 2010] Toraya, T.; Honda, S.; Mori, K. Coenzyme B12-dependent diol dehydratase is a potassium ion-requiring calcium metalloenzyme: evidence that the substrate-coordinated metal ion is calcium (2010), Biochemistry, 49, 7210-7217.
[Mori 2010] Mori, K.; Hosokawa, Y.; Yoshinaga, T.; Toraya, T. Diol dehydratase-reactivating factor is a reactivase - evidence for multiple turnovers and subunit swapping with diol dehydratase (2010), FEBS J., 277, 4931-4943.
[Kamachi 2011] Kamachi, T.; Doitomi, K.; Takahata, M.; Toraya, T.; Yoshizawa, K. Catalytic roles of the metal ion in the substrate-binding site of coenzyme B12-dependent diol dehydratase (2011), Inorg. Chem., 50, 2944-2952.
[Yamanishi 2012] Yamanishi, M.; Kinoshita, K.; Fukuoka, M.; Saito, T.; Tanokuchi, A.; Ikeda, Y.; Obayashi, H.; Mori, K.; Shibata, N.; Tobimatsu, T.; Toraya, T. Redesign of coenzyme B12 dependent diol dehydratase to be resistant to the mechanism-based inactivation by glycerol and act on longer chain 1,2-diols (2012), FEBS J., 279, 793-804.
[Shibata 2018] Shibata, N.; Sueyoshi, Y.; Higuchi, Y.; Toraya, T. Direct participation of a peripheral side chain of a corrin ring in coenzyme B12 catalysis (2018), Angew. Chem. Int. Ed. Engl., 57, 7830-7835 .
[Toraya 2016] Toraya, T.; Tanokuchi, A.; Yamasaki, A.; Nakamura, T.; Ogura, K.; Tobimatsu, T. Diol dehydratase-reactivase is essential for recycling of coenzyme B12 in diol dehydratase (2016), Biochemistry, 55, 69-78 .
[Levin 2018] Levin, B.J.; Balskus, E.P. Characterization of 1,2-propanediol dehydratases reveals distinct mechanisms for B12-dependent and glycyl radical enzymes (2018), Biochemistry, 57, 3222-3226 .
[Doitomi 2016] Doitomi, K.; Kamachi, T.; Toraya, T.; Yoshizawa, K. Computational mutation study of the roles of catalytic residues in coenzyme B12-dependent diol dehydratase (2016), Bull. Chem. Soc. JPN, 89, 955-964 .